bavachinin
Gallus gallus, Comparative Toxicogenomics Database, MeSH C468752

Effects on cell and tissue processes:
- bavachinin inhibits the reaction [COL2A1 protein results in increased inflammatory response], in Ankle Joint (PMID 37358659)
